Reaction: 8-oxo-(5Z,9E,11Z,14Z)-eicosatetraenoate + H2O = (8S)-hydroperoxy-(5Z,9E,11Z,14Z)-eicosatetraenoate
Mass and charge balanced.
Compounds:
- 8-oxo-(5Z,9E,11Z,14Z)-eicosatetraenoate (MNXM26601; chebi:75326), C20H29O3, charge -1, SMILES CCCCC/C=C\C/C=C\C=C\C(=O)C/C=C\CCCC(=O)[O-]
- H2O (WATER; mnx:WATER), H2O, charge 0, SMILES [H]O[H]
- (8S)-hydroperoxy-(5Z,9E,11Z,14Z)-eicosatetraenoate (MNXM91461; chebi:75322), C20H31O4, charge -1, SMILES CCCCC/C=C\C/C=C\C=C\[C@H](C/C=C\CCCC(=O)[O-])OO

The same reaction in each source database:
- MetaCyc: (8S)-HpETE => 8-oxo-ETE + H2O
- Rhea: (8S)-hydroperoxy-(5Z,9E,11Z,14Z)-eicosatetraenoate = 8-oxo-(5Z,9E,11Z,14Z)-eicosatetraenoate + H2O
- ModelSEED: 8(S)-HPETE = H2O + (5Z,9E,11Z,14Z)-8-oxoicosa-5,9,11,14-tetraenoate

Names: hydroperoxy icosatetraenoate dehydratase
EC numbers: 4.2.1.152 (hydroperoxy icosatetraenoate dehydratase)
Source identifiers: MetaCyc RXN-14945, Rhea 37927, ModelSEED rxn47105
MetaNetX MNXR119027
